casp8 (ZFIN:ZDB-GENE-000713-1)
Organism: Danio rerio
Type: Gene Ontology causal activity model

Annotated activities:
- casp8 acts causally upstream of or within regulation of endopeptidase activity [genetic interaction: PMID 22956347]
- casp8 acts causally upstream of or within symbiont-mediated activation of host apoptosis [mutant phenotype: PMID 22615868]
- casp8 acts causally upstream of or within positive regulation of apoptotic process [direct assay: PMID 16888647, PMID 17459614]